Class: enzyme

Ligands:
1. compound 1 [PMID: 16821802] (inhibitor, inhibition; pIC50 3.5; rat; PMID 16821802)

Target: Haem oxygenase 2
Family: Haem oxygenase
Genes: human HMOX2; mouse Hmox2; rat Hmox2